Organism: Homo sapiens

Regulation collected from pathway and interaction resources:
FOXP3 (Forkhead box protein P3) regulates transcription of [this gene product] [HTRIdb; PMID 20554955]

Intercellular roles and location: intracellular

Target: PLEKHS1
Identifier: Q5SXH7
Protein name: Pleckstrin homology domain-containing family S member 1